# TnrA regulon

Organism: Bacillus subtilis subsp. subtilis str. 168
Source: RegPrecise 3
Regulator type: Transcription factor
Regulation mode: repressor (activator)
Size: 104 genes in 44 operons
Method: comparative genomics reconstruction; positions are relative to the first gene's start codon

Regulated operons:
Operon alsT
  Sites: GGGAAGAAATGATTACA at -240 (score 3.9); TGTTAAAAAATCTAACA at -61 (score 5.2)
  alsT (BSU18120): Sodium/alanine symporter family protein
Operon argC-argJ-argB-argD-carA-carB-argF
  Sites: TGTTAAATAATTTCACA at -40 (score 4.7); TGTTAGAAGATGGGACA at 16 (score 4.2)
  argC (BSU11190): N-acetyl-gamma-glutamyl-phosphate reductase (EC 1.2.1.38)
  argJ (BSU11200): Glutamate N-acetyltransferase (EC 2.3.1.35) / N-acetylglutamate synthase (EC 2.3.1.1)
  argB (BSU11210): Acetylglutamate kinase (EC 2.7.2.8)
  argD (BSU11220): Acetylornithine aminotransferase (EC 2.6.1.11)
  carA (BSU11230): Carbamoyl-phosphate synthase small chain (EC 6.3.5.5)
  carB (BSU11240): Carbamoyl-phosphate synthase large chain (EC 6.3.5.5)
  argF (BSU11250): Ornithine carbamoyltransferase (EC 2.1.3.3)
Operon glnQ-glnH-glnM-glnP
  Site: GGTCAAATTTTCTGATA at -28 (score 4)
  glnQ (BSU27430): Glutamine transport ATP-binding protein GlnQ (TC 3.A.1.3.2)
  glnH (BSU27440): Glutamine ABC transporter, periplasmic glutamine-binding protein (TC 3.A.1.3.2)
  glnM (BSU27450): Glutamine transport system permease protein GlnP (TC 3.A.1.3.2)
  glnP (BSU27460): Glutamine transport system permease protein GlnP (TC 3.A.1.3.2)
Operon glnR-glnA
  Sites: TGTTAAGAATCCTTACA at -82 (score 4.3); TGACACATAATATAACA at -59 (score 5)
  glnR (BSU17450): Transcriptional regulator of nitrogen excess response, MerR family
  glnA (BSU17460): Glutamine synthetase type I (EC 6.3.1.2)
Operon gltA-gltB
  Site: TGTTAGATTTTATGACC at -51 (score 5)
  gltA (BSU18450): Glutamate synthase [NADPH] large chain (EC 1.4.1.13)
  gltB (BSU18440): Glutamate synthase [NADPH] small chain (EC 1.4.1.13)
Operon gltC
  Site: GGTCATAAAATCTAACA at -112 (score 5)
  gltC (BSU18460): Transcriptional regulator of glutamate biosynthesis (LysR family)
Operon ilvB-ilvH-ilvC-leuA-leuB-leuC-leuD
  Site: TGTTATAAAATCTTCCA at -691 (score 5.1)
  ilvB (BSU28310): Acetolactate synthase large subunit (EC 2.2.1.6)
  ilvH (BSU28300): Acetolactate synthase small subunit (EC 2.2.1.6)
  ilvC (BSU28290): Ketol-acid reductoisomerase (EC 1.1.1.86)
  leuA (BSU28280): 2-isopropylmalate synthase (EC 2.3.3.13)
  leuB (BSU28270): 3-isopropylmalate dehydrogenase (EC 1.1.1.85)
  leuC (BSU28260): 3-isopropylmalate dehydratase large subunit (EC 4.2.1.33)
  leuD (BSU28250): 3-isopropylmalate dehydratase small subunit (EC 4.2.1.33)
Operon nasB-nasC
  Site: TGTAAGTTTTTGTGACA at -98 (score 4.9)
  nasB (BSU03320): Nitrite reductase [NAD(P)H] large subunit (EC 1.7.1.4)
  nasC (BSU03310): Assimilatory nitrate reductase large subunit (EC:1.7.99.4)
Operon nasD-nasE-nasF
  Sites: TCGTATATTTTGTTACA at -95 (score 4.1); TGTTACATTTTATAACA at -85 (score 5.3)
  nasD (BSU03300): Nitrite reductase [NAD(P)H] large subunit (EC 1.7.1.4)
  nasE (BSU03290): Nitrite reductase [NAD(P)H] small subunit (EC 1.7.1.4)
  nasF (BSU03280): Uroporphyrinogen-III methyltransferase (EC 2.1.1.107) / Uroporphyrinogen-III synthase (EC 4.2.1.75)
Operon nasA
  Site: TGTCACAAAAACTTACA at -98 (score 4.9)
  nasA (BSU03330): Nitrate/nitrite transporter
Operon nrgA-nrgB
  Site: TGTCAGGAAATCTTACA at -102 (score 5.2)
  nrgA (BSU36510): Ammonium transporter
  nrgB (BSU36520): Nitrogen regulatory protein P-II
Operon appD-appF-appA-appA-appB-appC
  Site: TGTAATAATATACAACT at -119 (score 4.1)
  appD (BSU11360): Oligopeptide ABC transporter (ATP-binding protein)
  appF (BSU11370): oligopeptide ABC transporter (ATP-binding protein)
  appA (BSU11381): Oligopeptide ABC transporter (substrate-binding)
  appA (BSU11382): Oligopeptide ABC transporter (substrate-binding)
  appB (BSU11390): Oligopeptide ABC transporter (permease)
  appC (BSU11400): Oligopeptide ABC transporter (permease)
Operon oppA-oppB-oppC-oppD-oppF
  Site: TGGAAGAAAAACTAACG at -231 (score 4.3)
  oppA (BSU11430): Oligopeptide ABC transporter (binding lipoprotein)
  oppB (BSU11440): Oligopeptide ABC transporter (permease)
  oppC (BSU11450): Oligopeptide ABC transporter (permease)
  oppD (BSU11460): Oligopeptide ABC transporter (ATP-binding protein)
  oppF (BSU11470): Oligopeptide ABC transporter (ATP-binding protein)
Operon pel
  Site: TGGAATAAAATCTCACA at -43 (score 4.9)
  pel (BSU07560): Pectate lyase precursor (EC 4.2.2.2)
Operon capB-capC-capA-capE-pgdS
  Site: GGGAAGATTATGTTACA at -98 (score 4.4)
  capB (BSU35900): Poly-gamma-glutamate synthase subunit (EC 6.3.2.-)
  capC (BSU35890): Poly-gamma-glutamate synthase subunit (EC 6.3.2.-)
  capA (BSU35880): Poly-gamma-glutamate synthase subunit (EC 6.3.2.-)
  capE (BSU35870): Poly-gamma-glutamate synthase subunit (EC 6.3.2.-)
  pgdS (BSU35860): Gamma-DL-glutamyl hydrolase PgsS (EC 3.4.19.-)
Operon pucA-pucB-pucC-pucD-pucE
  Sites: TGTTTCATTTTCTGACA at -125 (score 4.7); AGTCATTTTTTCTTCCA at -101 (score 4)
  pucA (BSU32510): Xanthine dehydrogenase subunit A
  pucB (BSU32500): Xanthine dehydrogenase
  pucC (BSU32490): Xanthine dehydrogenase, FAD binding subunit (EC 1.17.1.4)
  pucD (BSU32480): Xanthine dehydrogenase, molybdenum binding subunit (EC 1.17.1.4)
  pucE (BSU32470): xanthine dehydrogenase, iron-sulfur subunit
Operon pucJ-pucK-pucL-pucM
  Sites: TGTTACATTTTCTTACA at -140 (score 5.3); TGTTACTAAAGTTCACA at -34 (score 3.9)
  pucJ (BSU32430): Xanthine permease
  pucK (BSU32440): Xanthine permease
  pucL (BSU32450): 2-oxo-4-hydroxy-4-carboxy-5-ureidoimidazoline decarboxylase (EC 4.1.1.n1) / Uricase (EC 1.7.3.3)
  pucM (BSU32460): 5-hydroxyisourate hydrolase
Operon pucH
  Site: TGTTACATAAACTGACA at -51 (score 5.1)
  pucH (BSU32410): Allantoinase (EC 3.5.2.5)
Operon pucR
  Site: TGTCAGTTTATGTAACA at -140 (score 5.1)
  pucR (BSU32420): Transcriptional regulator of the purine degradation operon, PucR family
Operon yqzL-recO
  Site: TGTGTCATTATCTCACA at -135 (score 4.3)
  yqzL (BSU25289): Hypothetical protein
  recO (BSU25280): DNA recombination and repair protein RecO
Operon tnrA
  Sites: TGTTAATTTTTCTTCCG at -124 (score 3.9); TGTTAGAAAATATGACA at -81 (score 5.5)
  tnrA (BSU13310): Transcriptional regulator of nitrogen assimilation, MerR family
Operon ansZ
  Site: TGAGAGAAAAGCTGACT at -84 (score 3.9)
  ansZ (BSU02690): L-asparaginase (EC 3.5.1.1)
Operon yclG
  Site: CGTGAGATTTTCTTACA at -121 (score 4.9)
  yclG (BSU03680): Pectate lyase family protein
Operon lamB-ycsG-ycsI-kipI-kipA-kipR
  Sites: TGGTAGGTTTTCTGACA at -145 (score 4.9); CGGGACAATAAATGACA at -52 (score 3.9)
  lamB (BSU04050): Lactam utilization protein LamB
  ycsG (BSU04060): Permease (transport protein)
  ycsI (BSU04070): Hypothetical protein
  kipI (BSU04080): Allophanate hydrolase 2 subunit 1 (EC 3.5.1.54)
  kipA (BSU04090): Allophanate hydrolase 2 subunit 2 (EC 3.5.1.54)
  kipR (BSU04100): Transcriptional regulator of initiation of developmental transcription at the onset of sporulation, IclR family
Operon ydaB
  Site: AGGAAGAAAATCTAACA at -55 (score 4.5)
  ydaB (BSU04170): Long-chain-fatty-acid--CoA ligase (EC 6.2.1.3)
Operon ykzB-ykoL
  Sites: TGTCATATTTTCTAACA at -130 (score 5.5); CGGAAGAAAAATTAACA at -87 (score 3.9)
  ykzB (BSU13320): Hypothetical protein
  ykoL (BSU13330): Hypothetical protein
Operon yhjC-yodF
  Site: TGTGATCTTTTCTTACA at -61 (score 4.8)
  yhjC (BSU19579): Hypothetical protein
  yodF (BSU19580): Na+/solute symporter
Operon yrbD
  Site: GGTCATATAATGTGACA at -96 (score 4.9)
  yrbD (BSU27810): Sodium/proton-dependent alanine transporter
Operon ysnD-ysnE
  Sites: TGGAAGATTTTATAACA at -141 (score 5.1); TGACAGATCATCTTGCA at -97 (score 4)
  ysnD (BSU28320): Hypothetical protein
  ysnE (BSU28330): GNAT family acetyltransferase
Operon yttA
  Sites: CGTGAAAAAATCTAACA at -63 (score 4.6); TCTTAGGTTTTCTGGCA at 19 (score 3.7)
  yttA (BSU30360): Hypothetical protein
Operon yuiA-yuiB-yuiC
  Site: TGTCACATGATCTGACT at -78 (score 4.4)
  yuiA (BSU32090): Uncharacterized conserved protein contain two CXXC motifs
  yuiB (BSU32080): Hypothetical protein
  yuiC (BSU32070): Hypothetical protein
Operon yumC
  Site: TGGTATAATTAATAACA at -43 (score 4.6)
  yumC (BSU32110): Thioredoxin reductase (EC 1.8.1.9)
Operon yvgT
  Site: CGTCAGAAAATTTAACA at -39 (score 4.8)
  yvgT (BSU33460): Hypothetical membrane protein
Operon ywdI-ywdJ-ywdK
  Site: TGTCAGAAAAAATAACA at -53 (score 5.1)
  ywdI (BSU37950): Hypothetical protein
  ywdJ (BSU37940): Xanthine permease
  ywdK (BSU37930): Uncharacterized small membrane protein
Operon rpiB-ywlG
  Site: TGTCAGAAAATCTGCAA at -154 (score 4.7)
  rpiB (BSU36920): Ribose 5-phosphate isomerase B (EC 5.3.1.6)
  ywlG (BSU36910): Hypothetical protein ywlG
Operon ywrD
  Site: CGTCAGTTTTTCTGCCG at -83 (score 4)
  ywrD (BSU36100): Gamma-glutamyltranspeptidase (EC 2.3.2.2)
Operon yycC-yycB-yycA
  Site: TGTGACATCTTCTTACA at -66 (score 4.6)
  yycC (BSU40470): Hypothetical protein
  yycB (BSU40480): Cyanate MFS transporter
  yycA (BSU40490): Putative glycosyl transferase
Operon yclF
  Sites: TCTAAAATTTTATTAAA at -212 (score 3.6); TGTAAGAAAATCTCACG at -175 (score 4.9)
  yclF (BSU03670): Di-tripeptide-proton ABC symporter
Operon degU
  Site: TGGAAGGAACGATGACA at -159 (score 3.7)
  degU (BSU35490): Transcriptional regulator essential for degradative enzyme expression and competence regulation, OmpR family
Operon yxkC
  Sites: TGTAACTATAAATGATA at -117 (score 3.6); TCGTACATTTTATTACA at -31 (score 4.1)
  yxkC (BSU38850): Hypothetical protein
Operon rapJ
  Site: TATGATAAAATATAACA at -48 (score 4.4)
  rapJ (BSU02820): Response regulator aspartate phosphatase I (EC 3.1.-.-)
Operon pucI-ywoF
  Sites: AGTTATATTAAGTGACA at -78 (score 4.3); TGACATCTAATGTCAAA at -66 (score 3.7); TGTCAAAAAACATAACG at -56 (score 4.3)
  pucI (BSU36470): Allantoin permease
  ywoF (BSU36460): Pectin lyase like protein
Operon gabP
  Site: TGGTATATTTTCTTACA at -103 (score 5.1)
  gabP (BSU06310): Gamma-aminobutyrate (GABA) permease
Operon ureA-ureB-ureC
  Sites: TGTGAATAAATATAACA at -938 (score 4.5); TGTAAACTTTTATAACA at -833 (score 4.6)
  ureA (BSU36660): Urease gamma subunit (EC 3.5.1.5)
  ureB (BSU36650): Urease beta subunit (EC 3.5.1.5)
  ureC (BSU36640): Urease alpha subunit (EC 3.5.1.5)

Biological process: Nitrogen assimilation
Effector: NrgB, ammonium uptake protein; NrgA, ammonium uptake protein; Feedback-inhibited GlnA, glutamine synthetase
Regulator family: MerR
Regulator locus tag: BSU13310
Regulog: TnrA - Bacillales
